SynGO synapse annotation of Pdyn
Organism: Rattus norvegicus
Type: Gene Ontology causal activity model
Rationale: Dynorphins are agonists of the kappa-opioid receptors. The pro-peptide, called Proenkephalin-B or Preprodynorphin is cleaved into 9 hormone-like peptides, one of which is Dynorphin A (1-8) (see e.g. PMID: 6316163). The paper presents pre-embedding immunoperoxidase-based electron microscopy analysis and shows that Dynorphin A (1-8) is a presynaptic peptide associates with the rims of small SVs (Figure 4-6, very clear in figure 6b) and with the core of large-dense core vesicles. Experimental description: 'Four adult male Sprague-Dawley rats (Taconic Farms, NJ; 200-250 g) were deeply anesthetized with sodium'
Gene products: Pdyn

Annotated activities:
1. activity of Pdyn [PMID 7911809]
   occurs in: neuronal dense core vesicle lumen (part of striatum) [PMID 7911809]